Solanidine
KEGG compound C06543

Properties:
* Formula: C27H43NO
* Exact mass: 397.3345
* Mol weight: 397.64

Reactions:
* 16alpha,22,26-Trihydroxycholesterol <=> Solanidine (R08508)
* Solanidine <=> Solanine (R12849)

Pathways:
* Biosynthesis of various alkaloids (map00996)
* Biosynthesis of alkaloids derived from terpenoid and polyketide (map01066)

Classification:
* Lipids > ST  Sterol lipids > ST01 Sterols > ST0115 Solanidines and alkaloid derivatives
* Phytochemical compounds > Alkaloids > Alkaloids derived by amination reactions > Steroid alkaloids

Cross-references:
* CAS: 80-78-4
* PubChem: 8773
* ChEBI: 28374
* LIPIDMAPS: LMST01150007
* KNApSAcK: C00002261
* J-GLOBAL: J4.255B
